MNXR131876: beta-aspartyl-peptidase

Reaction: L-leucine (MNXM1106761) + L-aspartate (MNXM1364497) = beta-L-Aspartyl-L-leucine (MNXM167312) + H2O (WATER)
Not balanced or not checked.
Compounds:
- L-leucine (MNXM1106761; chebi:57427), C6H13NO2, charge 0, SMILES CC(C)C[C@H]([NH3+])C(=O)[O-]
- L-aspartate (MNXM1364497; chebi:29991), C4H6NO4, charge -1, SMILES [NH3+][C@@H](CC(=O)[O-])C(=O)[O-]
- beta-L-Aspartyl-L-leucine (MNXM167312; sabiorkM:28592)
- H2O (WATER; mnx:WATER), H2O, charge 0, SMILES [H]O[H]
EC numbers: 3.4.19.5 (beta-aspartyl-peptidase)

The same reaction in each source database:
- SABIO-RK 13244: H2O + beta-L-Aspartyl-L-leucine = L-Leucine + L-Aspartate
